Calml3
Organism: Mus musculus
Protein name: Calmodulin-like protein 3

Receptors in cell-cell communication lists:
Kcnq1 (Potassium voltage-gated channel subfamily KQT member 1): listed by CellTalkDB, LIANA mouse consensus; PMID 26184980